Reaction: H(+) + 17alpha-hydroxyprogesterone + O2 + NADPH = NADP(+) + 21-deoxycortisol + H2O
Mass and charge balanced.
Compounds:
- H(+) (MNXM1; mnx:PROTON), H, charge 1, SMILES [H+]
- 17alpha-hydroxyprogesterone (MNXM730450; chebi:17252), C21H30O3, charge 0, SMILES CC(=O)[C@@]1(O)CC[C@H]2[C@@H]3CCC4=CC(=O)CC[C@]4(C)[C@H]3CC[C@@]21C
- O2 (MNXM735438; chebi:15379), O2, charge 0, SMILES O=O
- NADPH (MNXM738702; chebi:57783), C21H26N7O17P3, charge -4, SMILES NC(=O)C1=CN([C@@H]2O[C@H](COP(=O)([O-])OP(=O)([O-])OC[C@H]3O[C@@H](N4C=NC5=C4N=CN=C5N)[C@H](OP(=O)([O-])[O-])[C@@H]3O)[C@@H](O)[C@H]2O)C=CC1
- NADP(+) (MNXM5; chebi:58349), C21H25N7O17P3, charge -3, SMILES NC(=O)C1=CC=C[N+]([C@@H]2O[C@H](COP(=O)([O-])OP(=O)([O-])OC[C@H]3O[C@@H](N4C=NC5=C4N=CN=C5N)[C@H](OP(=O)([O-])[O-])[C@@H]3O)[C@@H](O)[C@H]2O)=C1
- 21-deoxycortisol (MNXM734569; chebi:28697), C21H30O4, charge 0, SMILES CC(=O)[C@@]1(O)CC[C@H]2[C@@H]3CCC4=CC(=O)CC[C@]4(C)[C@H]3[C@@H](O)C[C@@]21C
- H2O (WATER; mnx:WATER), H2O, charge 0, SMILES [H]O[H]

The same reaction in each source database:
- BiGG: H2O H2O + Nicotinamide adenine dinucleotide phosphate + 4-Pregnene-11Beta,17Alpha-Diol-3,20-Dione = H+ + Nicotinamide adenine dinucleotide phosphate - reduced + O2 O2 + 17alpha-Hydroxyprogesterone
- ModelSEED: NADPH + O2 + H+ + 17alpha-Hydroxyprogesterone = H2O + NADP + 21-Deoxycortisol

Names: Steroid, Reduced-Adrenal-Ferredoxin:Oxygen Oxidoreductase (11-Hydroxylating); Steroid,reduced-adrenal-ferredoxin:oxygen oxidoreductase; (11-hydroxylating); steroid 11beta-monooxygenase
EC numbers: 1.14.15.4 (steroid 11beta-monooxygenase)
Source identifiers: BiGG HMR_1989, ModelSEED rxn02387
MetaNetX MNXR134359
